Type: synthetic organic, approved drug

Targets:
epidermal growth factor receptor [EGFR] (inhibitor, inhibition; pIC50 7.0; human; PMID 15173008)
erb-b2 receptor tyrosine kinase 2 [ERBB2] (inhibitor, inhibition; pKd 8.2; human; PMID 22037378)
erb-b2 receptor tyrosine kinase 2 [ERBB2] (inhibitor, inhibition; pIC50 7.2; human; PMID 15173008)

Ligand: neratinib